Neutrophils in COVID-19: Not Innocent Bystanders
Neutrophils in COVID-19: Not Innocent Bystanders. Ellen McKenna, et al. Front Immunol. 2022;13:864387. PMC9199383, F2

Neutrophil activation. ACE2 or L-SING receptors on neutrophils most likely recognise SARS-CoV2 via a spike (S) protein on its surface. Once the virus enters the cell, ssRNA viruses such as SARS-CoV-2 are recognised by TLR 7/8/9 which induce the activation of the MyD88 pathway. MyD88 activates TRAF3 and TRAF6 which result in the transcription of NF-κB and IRF7 associated genes. The activated NF-κB pathway leads to the transcriptional induction of proinflammatory cytokines, chemokines and additional inflammatory mediators in neutrophils. In addition, cytosolic viral RNA recruiting MDA5, RIF1 and PKR lead to the activation of TBK1 and the further activation of IRF3 resulting in the transcription of type I/II IFN genes. The positive stimulatory loop by type I IFN induces the production of more IFNs through the JAK/STAT pathway and the induction of Interferon Stimulated Genes (ISG). At the same time, SARS-CoV-2 possess ORF6, an accessory protein antagonist of IFNs by the inhibition of MDA5, TBK1, IRF3 and IRF9. ssRNA viruses also cause the recruitment of the NLRP3 inflammasome complex and the further activation of pro-caspase-1 resulting in the cleavage of pro-IL-1β and pro-IL-18 into the active forms. ACE2, angiotensin-Converting Enzyme 2; L-SING, L-Specific Intercellular adhesion molecule-3-Grabbing Non-integrin/CD209L; RNA, ribonucleic acid; ssRNA, Single-stranded RNA; TLR, toll-like receptor; MyD88, myeloid differentiation primary response 88; TRAF, tumor necrosis factor receptor (TNF-R)-associated factor; NF-κB, nuclear factor kappa B; IRF, Interferon Regulatory Factor; MDA, melanoma differentiation-associated protein; RIF, Replication Timing Regulatory Factor; PKR, protein kinase R; TBK, TANK Binding Kinase; IFN, interferon; ISG, Interferon Stimulated Genes; JAK-STAT, janus kinase; ORF, open Reading Frame; NLRP3, nod like receptor family, pyrin domain containing 3; IL, interleukin.

Candidate Homo sapiens genes, from OCR of the figure and alias matching: IFNAR2, IFNAR1, TYK2, JAK1, STAT1, STAT2, IRF9, NLRP3, RIF1, TBK1, IRF3, CGAS, ACE2, MYD88, TLR8, TLR9, TLR7, TRAF6, TRAF3
